AO1, aldehyde oxidase 1 (Arabidopsis thaliana)
==============================================

Lipid-related gene in the LIPID MAPS Proteome Database (LMP010501). Gene ID 832221. UniProt Q7G193.

Synonyms: AAO1; ALDEHYDE OXIDASE; aldehyde oxidase 1; aldehyde oxidase alpha; AO1; AOalpha; Arabidopsis thaliana aldehyde oxidase 1; ARABIDOPSIS THALIANA ALDEHYDE OXIDASE 1; AT-AO1; ATAO; AtAO1; F22D1.130; F22D1_130
Alternate names: aldehyde oxidase 1
EC Number: 1.2.3.7
Biophysicochemical Properties: Kinetic parameters: KM=14 uM for heptaldehyde {ECO:0000269 PubMed:10739959}; KM=19 uM for protocatechualdehyde {ECO:0000269 PubMed:10739959}; KM=0.74 uM for benzaldehyde {ECO:0000269 PubMed:10739959}; KM=4.4 uM for indole-3-aldehyde {ECO:0000269 PubMed:10739959}; KM=39 uM for indole-3-acetaldehyde {ECO:0000269 PubMed:10739959}; KM=20 uM for cinnamaldehyde {ECO:0000269 PubMed:10739959}; KM=22 uM for citral {ECO:0000269 PubMed:10739959}; Vmax=7.1 nmol/min/mg enzyme with heptaldehyde as substrate {ECO:0000269 PubMed:10739959}; Vmax=8.0 nmol/min/mg enzyme with protocatechualdehyde as substrate {ECO:0000269 PubMed:10739959}; Vmax=17 nmol/min/mg enzyme with benzaldehyde as substrate {ECO:0000269 PubMed:10739959}; Vmax=6.9 nmol/min/mg enzyme with IAld as substrate {ECO:0000269 PubMed:10739959}; Vmax=7.3 nmol/min/mg enzyme with IAAld as substrate {ECO:0000269 PubMed:10739959}; Vmax=3.8 nmol/min/mg enzyme with cinnamaldehyde as substrate {ECO:0000269 PubMed:10739959}; Vmax=38 nmol/min/mg enzyme with citral as substrate {ECO:0000269 PubMed:10739959}; Note=Kinetic values were obtained with the AO-alpha dimer.; pH dependence: Optimum pH is 8. {ECO:0000269 PubMed:10739959}; Temperature dependence: Optimum temperature is 65 degrees Celsius. {ECO:0000269 PubMed:10739959};
Catalytic Activity: (Indol-3-yl)acetaldehyde + H(2)O + O(2) = (indol-3-yl)acetate + H(2)O(2). {ECO:0000269 PubMed:10423535, ECO:0000269 PubMed:10739959, ECO:0000269 PubMed:9489015}.
Cofactor: Name=FAD; Xref=ChEBI:CHEBI:57692; Evidence={ECO:0000250};
Cofactor: Name=Mo-molybdopterin; Xref=ChEBI:CHEBI:71302; Evidence={ECO:0000250}; Note=Binds 1 Mo-molybdopterin (Mo-MPT) cofactor per subunit. {ECO:0000250};
Cofactor: Name=[2Fe-2S] cluster; Xref=ChEBI:CHEBI:49601; Evidence={ECO:0000250}; Note=Binds 2 [2Fe-2S] clusters. {ECO:0000250};
Enzyme Regulation: Strongly inhibited by iodoacetate and potassium cyanide (KCN). Weakly inhibited by 2-mercaptoethanol, dithiothreitol (DTT), menadione, estradiol, 4'-(9- acridinylamino)methanesulfon-m-anisidine (mAMSA), allopurinol and tritonX-100. Not affected by p-chloromercuribenzoate. {ECO:0000269 PubMed:10739959}.
Function: In higher plants aldehyde oxidases (AO) appear to be homo- and heterodimeric assemblies of AO subunits with probably different physiological functions. AO-alpha may be involved in the biosynthesis of auxin, and in biosynthesis of abscisic acid (ABA) in seeds. In vitro, AO-alpha uses heptaldehyde, protocatechualdehyde, benzaldehyde, indole-3-aldehyde (IAld), indole-3-acetaldehyde (IAAld), cinnamaldehyde and citral as substrates; AO-beta uses IAAld, IAld and naphtaldehyde as substrates. {ECO:0000269 PubMed:9489015}.
Similarity: Belongs to the xanthine dehydrogenase family. {ECO:0000305}.
Similarity: Contains 1 2Fe-2S ferredoxin-type domain. {ECO:0000255 PROSITE-ProRule:PRU00465}.
Similarity: Contains 1 FAD-binding PCMH-type domain. {ECO:0000255 PROSITE-ProRule:PRU00718}.
Subcellular Location: Cytoplasm {ECO:0000305}.
Subunit: Aldehyde oxidases (AO) are homodimers and heterodimers of AO subunits. AO-alpha is an AAO1 homodimer; AO-beta is an AAO1- AAO2 heterodimer. {ECO:0000269 PubMed:10423535}.
Tissue Specificity: Predominantly expressed in roots, seedlings, mature siliques and seeds, and to lower extent in stems and rosettes. In seedlings, mostly expressed in lower part of hypocotyls and roots. {ECO:0000269 PubMed:10972874, ECO:0000269 PubMed:15574845, ECO:0000269 PubMed:9489015, ECO:0000269 PubMed:9615466, ECO:0000269 PubMed:9655945}.
KEGG pathways: Tryptophan metabolism
BioCyc pathways: abscisic acid biosynthesis; benzoate biosynthesis II (CoA-independent, non-beta-oxidative); benzoate biosynthesis III (CoA-dependent, non-beta-oxidative)
GO function: 2 iron, 2 sulfur cluster binding (IEA); UDP-N-acetylmuramate dehydrogenase activity (IEA); aldehyde oxidase activity (IDA); electron carrier activity (IEA); flavin adenine dinucleotide binding (IEA); indole-3-acetaldehyde oxidase activity (IDA); iron ion binding (IEA)
GO process: abscisic acid biosynthetic process (IEA); auxin biosynthetic process (IMP)
GO component: cytoplasm (IEA)
Domains: 2Fe-2S ferredoxin, iron-sulphur binding site; 2Fe-2S ferredoxin-type domain; Aldehyde oxidase/xanthine dehydrogenase; Aldehyde oxidase/xanthine dehydrogenase, a/b hammerhead; Aldehyde oxidase/xanthine dehydrogenase, molybdopterin binding; Beta-grasp domain; CO dehydrogenase flavoprotein, C-terminal; CO dehydrogenase flavoprotein-like, FAD-binding, subdomain 2; FAD-binding, type 2; FAD-binding, type 2, subdomain 1; Molybdopterin dehydrogenase, FAD-binding; [2Fe-2S]-binding